An enzyme

Reactions in KEGG:
  Geranylgeranyl diphosphate <=> Phomopsene + Diphosphate (R13294)

Name of this enzyme: phomopsene synthase
EC 4.2.3.222
Also called: PaPS; NtPS; NrPS; PmS

Orthologs:
  phomopsene synthease (K27609)
  phomopsene synthease (PS, K27608)
